Variant: ABCD4 deficiency
KEGG variant 5826v1, Homo sapiens
Type: Loss of function
Gene: ABCD4  lysosomal cobalamin transporter ABCD4 isoform a

Variations
mutations; OmimVar: 603214

Networks
Cobalamin transport and metabolism (nt06538)

Diseases
Methylmalonic aciduria and homocystinuria (H02221)

References
Coelho D et al. Mutations in ABCD4 cause a new inborn error of vitamin B12 metabolism. Nat Genet 44:1152-5 (2012) doi:10.1038/ng.2386
